Candidate Homo sapiens genes, from OCR of the figure and alias matching: PTPN4, STAT3, INHBB, SMAD2, SMAD3, SMAD4, SMAD7, TFCP2L1, KLF4, RHOF, SIRT1

Caption: The potential molecular mechanisms of correlation between five susceptibility SNPs and toxicities. Rs6711678, rs4848597, rs4848598, and rs2091255 implicated expression of INHBB, which regulates TGF-β/Smad/IκBα/NF-κB axis. In addition, 3D chromatin interaction indicated that they interacted with TFCP2L1 and PTPN4. PTPN4 belongs to the PTP enzyme family, which hydrolytically removes phosphate groups from proteins. PTPN4 has been reported to be a signaling molecule of STAT3. TFCP2L1 is a transcription regulating factor and reported to play key roles in regulating KLF4/ RHOF/NF-κB pathway. Finally, all three targeted proteins regulate NF-κB, which is a key modulator of inflammation, and correlate with skin reaction toxicity. Rs584547 was very closely located upstream of SYT8 and showed a proximal transcriptional regulation function on this gene. It was reported that SYT8 inhibited p63, FOXO, and p53 by regulating SIRT1, which in turn affected cellular processes of inflammation, DNA damage, and salivary gland secretion. SYT8 may mediate those processes to affect dysphagia. INHBB: inhibin subunit beta B, TGF-β: transforming growth factor-beta, Smad: SMAD family member 2, IκBα: NF-κB inhibitor alpha, NF-κB: nuclear factor kappa B, STAT3: signal transducer and activator of transcription 3, SYT8: synaptotagmin 8, TFCP2L1: transcription factor CP2 like 1, PTPN4: protein tyrosine phosphatase non-receptor type 4, KLF4: KLF transcription factor 4, RHOF: ras homolog family member F, FOXO: forkhead box O, SIRT1:sirtuin 1
Paper: A two-stage genome-wide association study to identify novel genetic loci associated with acute radiotherapy toxicity in nasopharyngeal carcinoma. Yang Wang, et al. Mol Cancer. 2022;21:169. PMC9400233, F5
Pathway figure: Two-stage genome-wide association study to identify novel genetic loci associated with acute radiotherapy toxicity in nasopharyngeal carcinoma
